Candidate Homo sapiens genes, from OCR of the figure and alias matching: CTNNB1, FGF8, WNT4, PAX8, WNT9B
Candidate Mus musculus genes, from OCR of the figure and alias matching: Ctnnb1, Fgf8, Wnt4, Pax8, Wnt9b

Caption: Molecular control of early kidney development. Wnt9b is expressed in ureteric bud and turns on differentiation markers FGF8, Wnt4 and Pax8 via β-catenin pathway. These cells form the pre-tubular aggregate highlighted by the expression of critical differentiation factors Pax8 FGF8 and Wnt4.
Paper: Primary cilium in kidney development, function and disease. Yunfeng Bai, et al. Front Endocrinol (Lausanne). 2022;13:952055. PMC9441790, F2
Pathway figure: Primary cilium in kidney development, function and disease
